3-Hydroxy-L-glutamate (cpd01963) in ModelSEED biochemistry

formula C5H8NO5, charge -1, mass 162.0; SMILES [NH3+][C@H](C(=O)[O-])C(O)CC(=O)[O-]; InChIKey LKZIEAUIOCGXBY-AOIFVJIMSA-M

Synonyms: (2S)-2-ammonio-3-hydroxypentanedioate; (2S)-2-azaniumyl-3-hydroxypentanedioate; (3R)-3-hydroxy-L-glutamate; (3R)-3-hydroxy-L-glutamic acid; 3-Hydroxy-L-glutamic acid; 3-hydroxy-L-glutamic acid; hydrogen 3-hydroxy-L-glutamate

KEGG C03066; MetaCyc CPD-48; ChEBI 155841, 32810

Formed in:
- O2 + L-Glutamate + 2-Oxoglutarate => CO2 + Succinate + 3-Hydroxy-L-glutamate (rxn55938)
Consumed in:
- H+ + 3-Hydroxy-L-glutamate => CO2 + GABOB (rxn02886, EC 4.1.1.16)
- ATP + NH3 + 3-Hydroxy-L-glutamate <=> PPi + AMP + H+ + (3R)-3-hydroxy-L-glutamine (rxn57233)